mmu-miR-466e-5p
Mus musculus, miRTarBase

Content: experimentally tested microRNA to target interactions; genes are those of the organism named

Weak evidence from HITS-CLIP, PMID 19536157 (4):
- Slc22a8 (solute carrier family 22 (organic anion transporter), member 8)
- Tacr1 (tachykinin receptor 1)
- Slc39a14 (solute carrier family 39 (zinc transporter), member 14)
- D630045J12Rik (RIKEN cDNA D630045J12 gene)

Weak evidence from HITS-CLIP, PMID 21258322 (16):
- Arhgef9 (CDC42 guanine nucleotide exchange factor 9)
- Epas1 (endothelial PAS domain protein 1)
- Fam107a (family with sequence similarity 107, member A)
- Fsd1l (fibronectin type III and SPRY domain containing 1-like)
- Insig2 (insulin induced gene 2)
- Mylk4 (myosin light chain kinase family, member 4)
- Nbeal1 (neurobeachin like 1)
- Pstpip2 (proline-serine-threonine phosphatase-interacting protein 2)
- Rab3c (RAB3C, member RAS oncogene family)
- Rab9b (RAB9B, member RAS oncogene family)
- Sema6a (sema domain, transmembrane domain (TM), and cytoplasmic domain, (semaphorin) 6A)
- Sike1 (suppressor of IKBKE 1)
- Slc5a8 (solute carrier family 5 (iodide transporter), member 8)
- St18 (suppression of tumorigenicity 18)
- Vps33b (vacuolar protein sorting 33B)
- Zfp92 (zinc finger protein 92)

Weak evidence from HITS-CLIP, PMID 23142080 (8):
Tmem245, Zfp931, Fblim1, Zfhx3, Gm14326, Vdr, Gnb4, Calcr

Weak evidence from HITS-CLIP, PMID 23597149 (43):
- Ski (ski proto-oncogene)
- Slc6a6 (solute carrier family 6 (neurotransmitter transporter, taurine), member 6)
- Vps37a (vacuolar protein sorting 37A)
- Casp8 (caspase 8)
- Il18r1 (interleukin 18 receptor 1)
- Tmco1 (transmembrane and coiled-coil domains 1)
- Ly96 (lymphocyte antigen 96)
- Egfl6 (EGF-like-domain, multiple 6)
- Cnih3 (cornichon family AMPA receptor auxiliary protein 3)
- Ap1ar (adaptor-related protein complex 1 associated regulatory protein)
- Znrf3 (zinc and ring finger 3)
- Nsd3 (nuclear receptor binding SET domain protein 3)
- Mup18 (major urinary protein 18)
- Rorb (RAR-related orphan receptor beta)
- Oxtr (oxytocin receptor)
- Gatc (glutamyl-tRNA amidotransferase subunit C)
- Enpp4 (ectonucleotide pyrophosphatase/phosphodiesterase 4)
- Runx1 (runt related transcription factor 1)
- Iglon5 (IgLON family member 5)
- Flrt1 (fibronectin leucine rich transmembrane protein 1)
- Cox15 (cytochrome c oxidase assembly protein 15)
- Mocs1 (molybdenum cofactor synthesis 1)
- Dnaaf5 (dynein, axonemal assembly factor 5)
- Xrcc3 (X-ray repair complementing 3)
- Cer1 (cerberus 1, DAN family BMP antagonist)
- Lin7a (lin-7 homolog A, crumbs cell polarity complex component)
- Rfx3 (regulatory factor X, 3 (influences HLA class II expression))
- Rassf2 (Ras association (RalGDS/AF-6) domain family member 2)
- Tacr2 (tachykinin receptor 2)
- Rpusd2 (RNA pseudouridylate synthase domain containing 2)
- Fbrs (fibrosin)
- Abcc9 (ATP-binding cassette, sub-family C member 9)
- Asb7 (ankyrin repeat and SOCS box-containing 7)
- Igf2 (insulin-like growth factor 2)
- Nsun3 (NOL1/NOP2/Sun domain family member 3)
- Wdr46 (WD repeat domain 46)
- Lifr (LIF receptor alpha)
- Supt7l (SPT7-like, STAGA complex gamma subunit)
- Adra1b (adrenergic receptor, alpha 1b)
- Has2 (hyaluronan synthase 2)
- Scd3 (stearoyl-coenzyme A desaturase 3)
- Sh2d2a (SH2 domain containing 2A)
- Bcl2 (B cell leukemia/lymphoma 2)

Weak evidence from HITS-CLIP, PMID 25083871 (71):
- D630003M21Rik (RIKEN cDNA D630003M21 gene)
- Rabgap1 (RAB GTPase activating protein 1)
- Htr1f (5-hydroxytryptamine (serotonin) receptor 1F)
- Tmem170b (transmembrane protein 170B)
- Calcoco1 (calcium binding and coiled coil domain 1)
- Nat8f2 (N-acetyltransferase 8 (GCN5-related) family member 2)
- Ubn2 (ubinuclein 2)
- Cdk7 (cyclin dependent kinase 7)
- Gfod1 (glucose-fructose oxidoreductase domain containing 1)
- Nqo2 (N-ribosyldihydronicotinamide quinone reductase 2)
- Tmem26 (transmembrane protein 26)
- Rasa2 (RAS p21 protein activator 2)
- Entpd1 (ectonucleoside triphosphate diphosphohydrolase 1)
- Bltp3b (bridge-like lipid transfer protein family member 3B)
- Neu1 (neuraminidase 1)
- Klf8 (Kruppel-like transcription factor 8)
- Ccpg1 (cell cycle progression 1)
- Nxpe3 (neurexophilin and PC-esterase domain family, member 3)
- Rassf5 (Ras association (RalGDS/AF-6) domain family member 5)
- Scn2a (sodium channel, voltage-gated, type II, alpha)
- Tbx22 (T-box 22)
- Mrgpre (MAS-related GPR, member E)
- Pgm3 (phosphoglucomutase 3)
- Ell2 (elongation factor for RNA polymerase II 2)
- Zfp518b (zinc finger protein 518B)
- Zeb2 (zinc finger E-box binding homeobox 2)
- Asah2 (N-acylsphingosine amidohydrolase 2)
- Slc60a2c (solute carrier family 60 member 2C)
- Prkcd (protein kinase C, delta)
- Appl1 (adaptor protein, phosphotyrosine interaction, PH domain and leucine zipper containing 1)
- Clca3a2 (chloride channel accessory 3A2)
- Cd200r1 (CD200 receptor 1)
- Steap2 (six transmembrane epithelial antigen of prostate 2)
- Apba1 (amyloid beta precursor protein binding family A member 1)
- Htt (huntingtin)
- Nat8f4 (N-acetyltransferase 8 (GCN5-related) family member 4)
- Smarca2 (SWI/SNF related BAF chromatin remodeling complex subunit ATPase 2)
- Onecut2 (one cut domain, family member 2)
- Gstt3 (glutathione S-transferase, theta 3)
- Ado (2-aminoethanethiol dioxygenase)
- Chrna1 (cholinergic receptor nicotinic alpha 1 subunit)
- Rasal2 (RAS protein activator like 2)
- Tbc1d24 (TBC1 domain family, member 24)
- Hecw1 (HECT, C2 and WW domain containing E3 ubiquitin protein ligase 1)
- Gfpt1 (glutamine fructose-6-phosphate transaminase 1)
- Ints8 (integrator complex subunit 8)
- Aplnr (apelin receptor)
- Gtf2h2 (general transcription factor II H, polypeptide 2)
- Ccdc85a (coiled-coil domain containing 85A)
- Ptprr (protein tyrosine phosphatase receptor type R)
- Gcnt4 (glucosaminyl (N-acetyl) transferase 4, core 2 (beta-1,6-N-acetylglucosaminyltransferase))
- Akap10 (A kinase anchor protein 10)
- Hif1an (hypoxia-inducible factor 1, alpha subunit inhibitor)
- B4galt6 (UDP-Gal:betaGlcNAc beta 1,4-galactosyltransferase, polypeptide 6)
- Slc17a5 (solute carrier family 17 (anion/sugar transporter), member 5)
- Trim12c (tripartite motif-containing 12C)
- Rgs8 (regulator of G-protein signaling 8)
- Six4 (sine oculis-related homeobox 4)
- Lrrc40 (leucine rich repeat containing 40)
- Wars2 (tryptophanyl tRNA synthetase 2 (mitochondrial))
- Eif2s1 (eukaryotic translation initiation factor 2, subunit 1 alpha)
- Drp2 (dystrophin related protein 2)
- Gabpb2 (GA repeat binding protein, beta 2)
- Tsc22d3 (TSC22 domain family, member 3)
- Gramd1c (GRAM domain containing 1C)
- Zfp26 (zinc finger protein 26)
- Zfp157 (zinc finger protein 157)
- Txlnb (taxilin beta)
- Plag1 (pleiomorphic adenoma gene 1)
- Mavs (mitochondrial antiviral signaling protein)
- Cd28 (CD28 antigen)
